Intracellular activation of innate immune signaling by hyaluronan matrix
Hyaluronan interactions with innate immunity in lung biology. Robert M. Tighe, et al. Matrix Biol. ;78-79:84-99. PMC6072627, F2

Intracellular activation of innate immune signaling by hyaluronan matrix. Activation of innate immune receptors TLR2, 4 and 5 leads to the activation of the MyD88 pathway, resulting in NFκB activation and inflammatory cytokine release (e.g. IL-6, TNFα). Activation of kinases (examples shown: ERK, RhoA, Rho kinase, myosin light chain) lead to additional pro-inflammatory responses, cell migration and contraction. Signaling by intracellular hyaluronan signaling by intracellular receptors or the inflammasome is also possible but less well understood and not shown here.

Text mining of the figure suggests these Homo sapiens genes: TLR2, TLR4, TLR5, TLR6, CD44, TIRAP, MYD88, RHOA
